A biosynthetic gene cluster
Organism: Tolypocladium inflatum NRRL 8044 (NCBI taxon 29910)
Biosynthetic class: NRPS, Type I
Locus: QEPI01000018.1, positions 1270402-1378084
Annotation: completeness unknown, quality questionable.

Genes, in cluster order
cds_0_1525 (491 aa, + strand). predicted role: biosynthetic, additional; domains APH
cds_2368_3434 (335 aa, + strand)
cds_3806_6518 (903 aa, - strand)
cds_7545_9017 (427 aa, + strand)
cds_9169_10992 (567 aa, - strand)
cds_11355_12157 (246 aa, + strand)
cds_12312_14460 (402 aa, - strand)
cds_16753_18238 (494 aa, + strand)
simA (15281 aa, - strand). predicted role: biosynthetic; domain order Condensation_LCL - AMP-binding - PCP - Condensation_LCL - AMP-binding - nMT - PCP - Condensation_LCL - AMP-binding - nMT - PCP - Condensation_LCL - AMP-binding - nMT - PCP - Condensation_LCL - AMP-binding - nMT - PCP - Condensation_LCL - AMP-binding - PCP - Condensation_LCL - AMP-binding - nMT - PCP - Condensation_LCL - AMP-binding - nMT - PCP - Condensation_LCL - AMP-binding - PCP - Condensation_LCL - AMP-binding - nMT - PCP - Condensation_LCL - AMP-binding - PCP - Condensation_DCL
simB (442 aa, + strand). predicted role: biosynthetic, additional; domain order Beta_elim_lyase
simC (172 aa, + strand)
simD (1240 aa, - strand). predicted role: transport
simE (313 aa, + strand). domain order Thioesterase
simF (490 aa, - strand)
simG (2531 aa, - strand). predicted role: biosynthetic; domain order PKS_KS(Iterative-KS) - PKS_AT - PKS_DH - cMT - PKS_ER - PKS_KR - PKS_PP
simH (331 aa, + strand)
simI (299 aa, + strand). predicted role: biosynthetic, additional; domains p450
simJ (366 aa, - strand). domain order Aminotran_4
simK (473 aa, - strand)
simL (351 aa, + strand)

Assembly line
Modules named Unk have no recorded position, so they may be out of order or listed twice.
Module Unk01 on simA (NRPS type1): adenylation selecting D-alanine
Module Unk02 on simA (NRPS type1): adenylation selecting leucine
Module Unk03 on simA (NRPS type1): adenylation selecting leucine
Module Unk04 on simA (NRPS type1): adenylation selecting valine
Module Unk05 on simA (NRPS type1): adenylation selecting 4R-butenyl-4R-methylthreonine
Module Unk06 on simA (NRPS type1): adenylation selecting 2-aminobutyric acid
Module Unk07 on simA (NRPS type1): adenylation selecting glycine
Module Unk08 on simA (NRPS type1): adenylation selecting leucine
Module Unk09 on simA (NRPS type1): adenylation selecting valine
Module Unk10 on simA (NRPS type1): adenylation selecting leucine
Module Unk11 on simA (NRPS type1): adenylation selecting alanine

References: PMID 23818858, doi:10.1371/journal.pgen.1003496

This cluster makes cyclosporin A (MIBiG BGC0000334).

Compounds
cyclosporin A: also called cyclosporine, cyclosporin; C62H111N11O12, 1201.8414 Da; SMILES CC[C@H]1C(=O)N(CC(=O)N([C@H](C(=O)N[C@H](C(=O)N([C@H](C(=O)N[C@H](C(=O)N[C@@H](C(=O)N([C@H](C(=O)N([C@H](C(=O)N([C@H](C(=O)N([C@H](C(=O)N1)[C@@H]([C@H](C)C/C=C/C)O)C)C(C)C)C)CC(C)C)C)CC(C)C)C)C)C)CC(C)C)C)C(C)C)CC(C)C)C)C; structure evidence: Mass spectrometry [doi:10.1371/journal.pgen.1003496]; database ids pubchem:5284373